Chorismate biosynthesis in Rhodopseudomonas palustris (strain BisB5)

Class: Metabolic intermediate biosynthesis

Sub-pathway: chorismate from D-erythrose 4-phosphate and phosphoenolpyruvate
Step 4 of 7: Shikimate dehydrogenase (NADP(+)), gene aroE (RPD_3919), UniProt Q131U9, EC 1.1.1.25
  shikimate + NADP(+) = 3-dehydroshikimate + NADPH + H(+) [RHEA:17737]
  Function: Involved in the biosynthesis of the chorismate, which leads to the biosynthesis of aromatic amino acids. Catalyzes the reversible NADPH linked reduction of 3-dehydroshikimate (DHSA) to yield shikimate (SA).
  Evidence for the pathway: by sequence model
Step 6 of 7: 3-phosphoshikimate 1-carboxyvinyltransferase, gene aroA (RPD_0189), UniProt Q13ER0, EC 2.5.1.19
  3-phosphoshikimate + phosphoenolpyruvate => 5-O-(1-carboxyvinyl)-3-phosphoshikimate + phosphate [RHEA:21256]
  Location: Cytoplasm
  Evidence for the pathway: by sequence model
Step 7 of 7: Chorismate synthase, gene aroC (RPD_1314), UniProt Q13BI7, EC 4.2.3.5
  5-O-(1-carboxyvinyl)-3-phosphoshikimate = chorismate + phosphate [RHEA:21020]
  Cofactors: FMNH2
  Evidence for the pathway: by sequence model
